Phosphate Absorption and Hyperphosphatemia Management in Kidney Disease: A Physiology-Based Review
Phosphate Absorption and Hyperphosphatemia Management in Kidney Disease: A Physiology-Based Review. Steven N. Fishbane, et al. Kidney Med. 2021 Nov-Dec;3(6):1057-1064. PMC8664730, F1

(A) Illustration of the transcellular phosphate absorption pathway. The sodium-dependent phosphate cotransporter 2b (NaPi2b) is responsible for transcellular phosphate absorption. This phosphate transporter saturates at phosphate concentrations well below those associated with conventional Western diets., There is evidence that NaPi2b plays a larger role in intestinal phosphate absorption when luminal phosphate concentrations are low, which is likely to occur during dietary privation. (B) Illustration of the paracellular phosphate absorption pathway,, , , , , Paracellular phosphate absorption is characterized by passive diffusion along concentration gradients through tight junction complexes of claudins and occludins between cell membranes. The paracellular route does not saturate and is the dominant intestinal phosphate absorption pathway., (C) Illustration of the paracellular phosphate absorption pathway with tenapanor. Tenapanor blocks paracellular absorption of phosphate in the GI tract by local inhibition of the sodium/hydrogen exchanger isoform 3 (NHE3). NHE3 inhibition directly reduces sodium absorption, leading to modest intracellular proton retention that is proposed to induce conformational changes in tight junction proteins. These changes directly reduce permeability specific to phosphate through the paracellular pathway.
